Organism: not recorded

## Function
Converts alpha-aldose to the beta-anomer.

## Reactions catalysed
Fructose 1,6-bisphosphate => D-Glyceraldehyde 3-phosphate + Dihydroxyacetone phosphate

Enzyme or complex: Fructose-bisphosphate aldolase B  (Aldose 1-epimerase, Solyc02g087800.2, UniProt K4BBT6)